enabled by rbm8a Drer and magoh Dre
Organism: Danio rerio
Type: Gene Ontology causal activity model

Activities:
1. activity of upf1 [mutant phenotype: PMID 32502192]
   is causally upstream of or within regulation of gene expression [mutant phenotype: PMID 32502192]
2. activity of magoh [mutant phenotype: PMID 32502192]
   is causally upstream of or within regulation of gene expression [mutant phenotype: PMID 32502192]
3. activity of rbm8a [mutant phenotype: PMID 32502192]
   is causally upstream of or within regulation of gene expression [mutant phenotype: PMID 32502192]
Other statements:
- eif4a3 (part of exon-exon junction complex) [direct assay: PMID 32502192]
- magoh (part of exon-exon junction complex) [direct assay: PMID 32502192]
- rbm8a (contributes to mRNA binding) [direct assay: PMID 32502192]
- rbm8a (part of exon-exon junction complex) [direct assay: PMID 32502192]

Gene products: eif4a3, magoh, rbm8a, upf1